Reaction: H2O + Sphingosine 1-phosphate <-> Phosphate + Sphingosine (SABIO-RK)
Pathways: Metabolic pathways; Sphingolipid metabolism
KEGG Reaction: R06521

Homo sapiens: lipid-phosphate phosphatase (EC 3.1.3.76).
  Sphingosine 1-phosphate + H2O => Sphingosine + Phosphate; rate law Michaelis-Menten; recombinant; pH 7, 30 °C; concentration(Mg2+) 0.001 M, concentration(Sphingosine 1-phosphate) 1e-06 to 5e-05 M, kcat 0.018 ± 0.001 s^-1, Km(Sphingosine 1-phosphate) 3.1e-05 ± 4e-06 M, concentration(unknown compound) 4e-08 M, kcat/Km(Sphingosine 1-phosphate) 580 ± 40 M^-1 s^-1
Homo sapiens: lipid-phosphate phosphatase (EC 3.1.3.76), EPHX2 (P34913). Source: Lysophosphatidic acids are new substrates for the phosphatase domain of soluble epoxide hydrolase (PMID 22217705).
  Sphingosine 1-phosphate + H2O => Phosphate + Sphingosine; cofactor Mg2+; rate law Michaelis-Menten; recombinant; pH 7, 37 °C; Vmax/Km(Sphingosine 1-phosphate) 0.06833 l g^-1 s^-1, Km(Sphingosine 1-phosphate) 1.48e-05 ± 1.2e-06 M, concentration(Mg2+) 0.001 M, Vmax 1.01e-06 ± 1.5e-08 mol s^-1 g^-1, concentration(Sphingosine 1-phosphate) 1e-06 to 8e-05 M